3-methoxy-4-hydroxyphenylglycolaldehyde (Homo sapiens): relations recorded in Recon X
The pairs below are inferred automatically from reactions and complexes. Any citations are for those, not for the pair itself.

3-methoxy-4-hydroxyphenylglycolaldehyde is produced from L-Normetanephrine [PMID 8920635, 9653080, 15035803]; vanillylmandelate [PMID 17379813, 18621017].
3-methoxy-4-hydroxyphenylglycolaldehyde is used to produce vanillylmandelate [PMID 17379813, 18621017].